NIPAL2 (NIPA-like domain containing 2)
Signalling relations curated in SPIKE. Organism: Homo sapiens.

Upstream: MYC inhibits (-) NIPAL2 by transcription regulation. MYC putative target genes [Zeller 2006, PMID 17093053]